Relations of Homo sapiens LINC00161 in Comparative Toxicogenomics Database, through Pathway Commons

LINC00161 is affected by 17beta-hydroxy-5alpha-androstan-3-one [PMID 29581250]; aflatoxin B1 [PMID 27153756]; benzo[a]pyrene [PMID 22316170, 27901495]; methylisothiazolinone [PMID 31629900]; propofol [PMID 35238236]; silicon dioxide [PMID 23806026].